CTLA4: innate immunity interactions
Curated in InnateDB. Organism: Homo sapiens.

- AP2M1 physically interacts with CTLA4 (physical interaction). two hybrid, PMID 16476059; two hybrid, PMID 9200449; pull down, PMID 9200449
- CTLA4 interacts with CD80 (physical association). x-ray crystallography, PMID 21422170
- CTLA4 interacts with ELAVL1 (physical association; CTLA4 rna). anti bait coimmunoprecipitation, epithelial cell, cervical cancer cell line, PMID 19322201
- STAT5A physically interacts with CTLA4 (physical interaction). two hybrid, PMID 16476059